PERP (PERP, TP53 apoptosis effector)
Signalling relations curated in SPIKE. Organism: Homo sapiens.

- Upstream: TP53 activates (+) PERP by transcription regulation. Automated transfer [Riley 2008, PMID 18431400]